Thiamine diphosphate biosynthesis in Clavibacter sepedonicus (Clavibacter michiganensis subsp. sepedonicus)

Class: Cofactor biosynthesis

Sub-pathway: 4-methyl-5-(2-phosphoethyl)-thiazole from 5-(2-hydroxyethyl)-4-methylthiazole
Step 1 of 1: Hydroxyethylthiazole kinase, gene thiM (CMS1103), UniProt B0RGG4, EC 2.7.1.50
  5-(2-hydroxyethyl)-4-methylthiazole + ATP = 4-methyl-5-(2-phosphooxyethyl)-thiazole + ADP + H(+) [RHEA:24212]
  Cofactors: Mg(2+)
  Evidence for the pathway: by sequence model
